Accelerated Vascular Disease in Systemic Lupus Erythematosus: Role of Macrophage
Accelerated Vascular Disease in Systemic Lupus Erythematosus: Role of Macrophage. Mohammed M. Al Gadban, et al. Clin Immunol. ;157(2):133-144. PMC4410070, F1

Atherosclerotic plaques begin with the recruitment of inflammatory cells such as monocytes and T cells to the endothelial lining of the blood vessel. The endothelial cells release leukocyte adhesion molecules (e.g., VCAM-1, ICAM-1 and E-selectin) to facilitate sub-endothelial cell migration. MIF and MCP-1 levels are elevated in SLE patients and lead to increased pro-inflammatory cytokines. Increase in the production of reactive oxygen and nitrogen species (ROS and RNS) has been implicated in vascular lesion formation. LDL modified by the effect of ROS results in the formation of oxidized LDL (oxLDL). SLE and other autoimmune diseases produce autoantibodies which form complexes with either lipid metabolizing enzymes like lipoprotein lipase or with apolipoproteins and slow down lipoprotein catabolism, which may produce varieties of dyslipidemia. oxLDL complexed to IgG (oxLDL-IC) can be internalized by macrophages and results in the release of pro-inflammatory cytokines and promotes plaque formation. Pro-inflammatory HDL has been strongly associated with the development of carotid plaques and with intima media thickness in SLE patients. Targeting key metabolizing enzymes in the sphingolipid pathway (e.g., sphingomyelinases, ceramidases, and sphingosine kinases) that regulate the generation of the bioactive lipids sphingomyelin (SM), ceramide (Cer), sphingosine (Sph), and sphingosine 1- phosphate (S1P) in activated macrophages and foam cells might avert accelerated vascular disease in SLE.

Possible Homo sapiens genes, matched automatically to the figure's text: MIF, VCAM1, ICAM1
